Receptor: INS1R
Organism: Mus musculus

Ligands in cell-cell communication lists:
1. Ins1 (Insulin-1): listed by Cain 2020